Lipids
Bos taurus, Comparative Toxicogenomics Database, MeSH D008055

Interactions in context:
- [Troglitazone co-treated with INS protein] results in increased abundance of Lipids (PMID 21967882)

Effects on cell and tissue processes:
- [Folic Acid affects lipid metabolic process] which results in increased abundance of Lipids, in Liver (PMID 17582128)
- [perfluorooctane sulfonic acid affects lipid metabolic process] which results in increased abundance of Lipids, in Blastomeres (PMID 34762985)
